Pathway figure: Synthetic pathway to triclosan-chalcone hybrids
Paper: PMC6271011
